Complex: Exon junction complex (EIF4A3, MLN51, UPF3B, MAGOH, Y14, PYM)
Organism: Homo sapiens
Source: CORUM
Cell line: HeLa cells
Purification: anti tag coimmunoprecipitation; western blot
Reference: PMID 16209946
Different EJC proteins serve as entry points for the formation of distinguishable NMD-activating mRNPs. Specifically, Y14, MAGOH, and eIF4A3 can activate NMD in an UPF2-independent manner, whereas RNPS1-induced NMD requires UPF2 (PMID: 16209946).
Functions: RNA binding; nucleus; cytoplasm; regulation of translation; regulation of mRNA stability; RNA transport; RNA transmembrane transporter activity; nuclear transport

Subunits (6):
- CASC3 (CASC3 exon junction complex subunit): Protein CASC3
- EIF4A3 (eukaryotic translation initiation factor 4A3): Eukaryotic initiation factor 4A-III
- MAGOH (mago homolog, exon junction complex subunit): Protein mago nashi homolog
- PYM1 (PYM1 exon junction complex associated factor): Partner of Y14 and mago
- RBM8A (RNA binding motif protein 8A): RNA-binding protein 8A
- UPF3B (UPF3B regulator of nonsense mediated mRNA decay): Regulator of nonsense transcripts 3B
